Succinate metabolism in Cereibacter sphaeroides
Subsystem of Imam2011_RhodobacterSphaeroides_MetabolicNetwork (BioModels MODEL1106220000), a genome-scale metabolic model of Cereibacter sphaeroides. It holds 8 reactions and 5 genes.

1. 2-oxoglutarate dehydrogenase E1 component
   2-Oxoadipate + EnzymeN6-(lipoyl)lysine + 2 H => [Dihydrolipoyllysine-residuesuccinyltransferase] + CO2  (cytosol)
   Genes: RSP_0965

2. dihydrolipoamide acetyltransferase
   Glutaryl-CoA + EnzymeN6-(dihydrolipoyl)lysine + H <=> CoA + [Dihydrolipoyllysine-residuesuccinyltransferase]  (cytosol)
   Genes: RSP_0964

3. 2-oxoglutarate dehydrogenase E1 component
   2-Oxoadipate + CoA + NAD => Glutaryl-CoA + CO2 + NADH  (cytosol)
   Genes: RSP_0965

4. 2-oxoglutarate dehydrogenase E1 component
   2-Oxoglutarate + Thiamindiphosphate => 3-Carboxy-1-hydroxypropyl-ThPP + CO2  (cytosol)
   Genes: RSP_0965

5. 2-oxoglutarate dehydrogenase E1 component
   3-Carboxy-1-hydroxypropyl-ThPP + EnzymeN6-(lipoyl)lysine + 2 H => [Dihydrolipoyllysine-residuesuccinyltransferase] + Thiamindiphosphate  (cytosol)
   Genes: RSP_0965

6. dihydrolipoamide acetyltransferase
   Succinyl-CoA + EnzymeN6-(dihydrolipoyl)lysine + H <=> CoA + [Dihydrolipoyllysine-residuesuccinyltransferase]  (cytosol)
   Genes: RSP_0964

7. succinyl-CoA synthetase (ADP-forming)
   ATP + Succinate + CoA <=> ADP + Orthophosphate + Succinyl-CoA  (cytosol)
   Genes: RSP_0966 and RSP_0967

8. 3-ketoacid CoA transferase
   Succinyl-CoA + Acetoacetate <=> Succinate + Acetoacetyl-CoA  (cytosol)
   Genes: RSP_1914